Organism: Homo sapiens
Source: HGNC, mainclass

Members (12):
THAP1, THAP10, THAP11, THAP12, THAP2, THAP3, THAP4, THAP5, THAP6, THAP7, THAP8, THAP9

Category: THAP domain family